LANCL2 activation by BT-11 couples anti-inflammatory and detoxification mechanisms with relevance to Alzheimer’s disease (created with BioRender
BT-11 targets the LANCL2 pathway to attenuate cognitive deficits and hippocampal pathology in Alzheimer’s transgenic rats. Emily M. Birnbaum, et al. Sci Rep. 2026;16(NA). PMC12804918, F9

LANCL2 activation by BT-11 couples anti-inflammatory and detoxification mechanisms with relevance to Alzheimer’s disease (created with BioRender.com). (1) Inflammation Reduction: BT-11 or ABA activation of LANCL2 stimulates AC → cAMP → PKA → pCREB signaling leading to reduced inflammation (↑IL-10, ↓TNFα) as has been shown in human granulocytes, rat β-cells, and mouse T cells. 4,27,74. LANCL2 may also regulate alternative pathways as shown in computational model of macrophage differentiation based in response to H. pylori, including MAPKs, Akt, NF-κB, and Fbxo7, which are engaged in metabolic, immune and oxidative-stress processes, as shown in mouse macrophages and T cells49. (2) Detoxification: LANCL2’s glutathione S-transferase activity facilitates detoxification via glutathione conjugation in HEK293 and MEF cells 44, and potentially MRP1-mediated removal of toxic cargo as shown in human cancer cell lines75. LANCL2 localization to membrane, cytoplasm or nucleus, as shown in cancer cell lines40, likely determines its anti-inflammatory and detoxification effects. Because chronic neuroinflammation and redox stress are key drivers of AD pathology, these LANCL2-modulated mechanisms provide a rationale for testing BT-11 in AD. AC, adenylyl cyclase; Akt, protein kinase B; Fbxo7, F-box only protein 7; HEK, human embryonic kidney; IL-10, interleukin 10; LANCL2, lanthionine synthetase C-like 2; MAPK, Mitogen-activated protein kinase; MEF, mouse embryonic fibroblasts; MRP1, multidrug resistance protein 1; NF-κB, Nuclear factor-kappa B; pCREB, phosphorylated cAMP response element-binding protein; PKA, protein kinase A; TNFα, tumor necrosis factor α

Text mining of the figure suggests these Homo sapiens genes: LANCL2, NCOR2, IFNG, FBXO7, TRAF2
